The Transmembrane and Ubiquitin-like domain-containing Protein 1 (Tmub1) Family (TC 8.A.62)

Transporter Classification Database family. Class 8: Accessory Factors Involved in Transport; subclass 8.A: Auxiliary transport proteins.

Some ubiquitin-like (UBL) domain-containing proteins play roles in receptor trafficking. Alpha-amino-3-hydroxy-5-methyl-4-isoxazole propionic acid receptors (AMPARs; TC# 1.A.10) undergo constitutive cycling between the intracellular compartment and the cell surface in the central nervous system. Yang et al. 2008 reported that the Tmub1 protein, formerly known as the Hepatocyte Odd Protein Shuttling (HOPS) protein, which is abundantly expressed in the brain and which exists in a synaptosomal membrane fraction, facilitates the recycling of the AMPAR subunit GluR2 to the cell surface. Neurons transfected with Tmub1/HOPS-RNAi plasmids showed a reduction in the AMPAR current as compared to control neurons. The synaptic surface expression of GluR2, but not of GluR1, was decreased in neurons transfected with the Tmub1/HOPS- RNAi and increased in neurons overexpressing EGFP-Tmub1/HOPS. The altered surface expression of GluR2 may be due to the altered surface-recycling of the internalized GluR2. GluR2 and the glutamate receptor interacting protein (GRIP) were coimmunoprecipitated by anti-Tmub1/HOPS antibody. Thus, Tmub1/HOPS plays a role in regulating basal synaptic transmission; it contributes to maintain the synaptic surface number of the GluR2-containing AMPARs by facilitating the recycling of GluR2 to the plasma membrane (Yang et al. 2008).